Histone H3 Lysine 4 and 27 Trimethylation Landscape of Human Alzheimer’s Disease
PMC8870338
